OLI1 (SGD:S000007274)
GO-CAM causal activity model. Organism: Saccharomyces cerevisiae S288C.

Annotated activities:
- OLI1 acts in proton motive force-driven ATP synthesis [direct assay: PMID 20691145]
Other statements:
- OLI1 (contributes to ATP hydrolysis activity) [direct assay: PMID 18722382]
- OLI1 (contributes to proton-transporting ATP synthase activity, rotational mechanism) [direct assay: PMID 20691145]
- OLI1 (located in mitochondrion) [high throughput direct assay: PMID 16823961]
- OLI1 (part of proton-transporting ATP synthase complex) [physical interaction: PMID 2894987]